Kinetic measurements of one enzymatic reaction
Escherichia coli: gentamicin 3'-N-acetyltransferase (EC 2.3.1.60). Source: Substrate specificity and structure-activity relationships of gentamicin acetyltransferase I. The dependence of antibiotic resistance (PMID 681328).
  forward direction; rate law Michaelis-Menten; pH 7.8, 25 °C; Vmax 2.167e-05 ± 5e-07 katal g^-1, kcat/Km(Gentamicin A) 1.8e+05 ± 1e+04 M^-1 s^-1, concentration(Acetyl-CoA) 6e-05 M, Km(Gentamicin A) 6.6e-06 ± 4e-07 M

Reaction: Acetyl-CoA + Gentamicin A <-> Coenzyme A + N3'-Acetylgentamicin A (SABIO-RK)